Organism: Neisseria meningitidis serogroup C / serotype 2a (strain ATCC 700532 / DSM 15464 / FAM18)

Sub-pathway: deamido-NAD(+) from nicotinate D-ribonucleotide
Step 1 of 1: Probable nicotinate-nucleotide adenylyltransferase, gene nadD (NMC2003), UniProt A1KWA2, EC 2.7.7.18
  nicotinate beta-D-ribonucleotide + ATP + H(+) = deamido-NAD(+) + diphosphate [RHEA:22860]
  Function: Catalyzes the reversible adenylation of nicotinate mononucleotide (NaMN) to nicotinic acid adenine dinucleotide (NaAD).
  Evidence for the pathway: by sequence model

Sub-pathway: quinolinate from iminoaspartate
Step 1 of 1: Quinolinate synthase, gene nadA (NMC1772), UniProt A1KVN9, EC 2.5.1.72
  iminosuccinate + dihydroxyacetone phosphate => quinolinate + phosphate + 2 H2O + H(+) [RHEA:25888]
  Cofactors: [4Fe-4S] cluster
  Location: Cytoplasm
  Evidence for the pathway: by sequence model

Pathway: NAD(+) biosynthesis (cofactor biosynthesis) in Neisseria meningitidis serogroup C / serotype 2a (strain ATCC 700532 / DSM 15464 / FAM18).
